Organism: Homo sapiens
Source: miRTarBase
Content: experimentally tested microRNA to target interactions; genes are those of the organism named

Weak evidence from HITS-CLIP, PMID 19536157 (3):
- MT1A (metallothionein 1A)
- PER2 (period circadian regulator 2)
- VMP1 (vacuole membrane protein 1)

Weak evidence from HITS-CLIP, PMID 23313552 (1):
POLR3F

Weak evidence from HITS-CLIP, PMID 23824327 (7):
- ACBD7 (acyl-CoA binding domain containing 7)
- PAX3 (paired box 3)
- ZNF610 (zinc finger protein 610)
- DYNC1LI1 (dynein cytoplasmic 1 light intermediate chain 1)
- JAK3 (Janus kinase 3)
- KIAA1210 (KIAA1210)
- DCX (doublecortin)

Weak evidence from HITS-CLIP, PMID 27418678 (2):
- EP300 (EP300 lysine acetyltransferase)
- SON (SON DNA and RNA binding protein)

Weak evidence from PAR-CLIP, PMID 20371350 (4):
- CYB5R4 (cytochrome b5 reductase 4)
- MRPL36 (mitochondrial ribosomal protein L36)
- PRECSIT (p53 regulated carcinoma associated Stat3 activating long intergenic non-protein coding transcript)
- SOX4 (SRY-box transcription factor 4)

Weak evidence from PAR-CLIP, PMID 21572407 (7):
CC2D2A PARP1 SIGLEC9 YARS1 ZNF280B ZNF460 ZNF678

Weak evidence from PAR-CLIP, PMID 22012620 (1):
SNX24

Weak evidence from PAR-CLIP, PMID 22100165 (4):
CHMP1B, FAM168A, ZNF558, CDR1

Weak evidence from PAR-CLIP, PMID 22291592 (1):
- NKX2-5 (NK2 homeobox 5)

Weak evidence from PAR-CLIP, PMID 23446348 (7):
HNRNPA0, ONECUT3, CRLF3, TVP23A, DIABLO, SOX5, ZFP30

Weak evidence from PAR-CLIP, PMID 23592263 (8):
- UBXN7 (UBX domain protein 7)
- DCTN5 (dynactin subunit 5)
- NAP1L1 (nucleosome assembly protein 1 like 1)
- MIGA2 (mitoguardin 2)
- KANSL1 (KAT8 regulatory NSL complex subunit 1)
- ARMH3 (armadillo like helical domain containing 3)
- CAPRIN2 (caprin family member 2)
- NEK7 (NIMA related kinase 7)

Weak evidence from PAR-CLIP, PMID 26701625 (6):
TMEM68 LINC03040 AMBRA1 PPP2R2A ASB16 TMEM120B

Weak evidence from PAR-CLIP, PMID 27292025 (5):
- AQP6 (aquaporin 6)
- CARD8 (caspase recruitment domain family member 8)
- GDE1 (glycerophosphodiester phosphodiesterase 1)
- HNRNPC (heterogeneous nuclear ribonucleoprotein C)
- TTYH2 (tweety family member 2)

microRNA: hsa-miR-555
